# Lipodystrophy
Organism: Homo sapiens
Source: DisGeNet, disease

Members (4):
- BSCL2, PARP2, POLD1, ZMPSTE24